CellML model: Models of respiratory rhythm generation in the Pre-Botzinger complex. II. Populations of coupled pacemaker neurons

Publication: PMID 10400967

This CellML model represents a single neuron in a network of cells. This cell model is based on "model 1" published in a preceding paper (Butera et al. 1999) which is also described in CellML as a stand alone CellML 1.0 model. To model inter-cellular coupling a synaptic input current Isyn_e has been added to the model.
The original paper reference is cited below:
Models of respiratory rhythm generation in the Pre-Botzinger complex. II. Populations Of coupled pacemaker neurons, Butera RJ Jr, Rinzel J, Smith JC, 1999, Journal of Neurophysiology, 82, 398-415. PubMed ID: 10400967

Component membrane
  values: V = -50 millivolt, C = 21 picoF, i_app = 0 picoA
  d(V)/dtime = (-(i_NaP + i_Na + i_K + i_L + i_tonic_e + i_syn_e) + i_app) / C
Component fast_sodium_current
  values: E_Na = 50 millivolt, g_Na = 28 nanoS
  i_Na = g_Na * m_infinity^3 * (1 - n) * (V - E_Na)
Component fast_sodium_current_m_gate
  values: theta_m = -34 millivolt, sigma_m = -5 millivolt
  m_infinity = 1 / (1 + exp((V - theta_m) / sigma_m))
Component fast_sodium_current_n_gate
  values: n = 0.01, tau_n_max = 10 millisecond, theta_n = -29 millivolt, sigma_n = -4 millivolt
  d(n)/dtime = (n_infinity - n) / tau_n
  n_infinity = 1 / (1 + exp((V - theta_n) / sigma_n))
  tau_n = tau_n_max / cosh((V - theta_n) / (2 * sigma_n))
Component potassium_current
  values: g_K = 11.2 nanoS, E_K = -85 millivolt
  i_K = g_K * n^4 * (V - E_K)
Component potassium_current_n_gate
  values: n = 0.01, tau_n_max = 10 millisecond, theta_n = -29 millivolt, sigma_n = -4 millivolt
  d(n)/dtime = (n_infinity - n) / tau_n
  n_infinity = 1 / (1 + exp((V - theta_n) / sigma_n))
  tau_n = tau_n_max / cosh((V - theta_n) / (2 * sigma_n))
Component persistent_sodium_current
  values: g_NaP = 2.8 nanoS
  i_NaP = g_NaP * m_infinity * h * (V - E_Na)
Component persistent_sodium_current_m_gate
  values: theta_m = -40 millivolt, sigma_m = -6 millivolt
  m_infinity = 1 / (1 + exp((V - theta_m) / sigma_m))
Component persistent_sodium_current_h_gate
  values: h = 0.46, tau_h_max = 10000 millisecond, theta_h = -48 millivolt, sigma_h = 6 millivolt
  d(h)/dtime = (h_infinity - h) / tau_h
  h_infinity = 1 / (1 + exp((V - theta_h) / sigma_h))
  tau_h = tau_h_max / cosh((V - theta_h) / (2 * sigma_h))
Component leakage_current
  values: g_L = 2.8 nanoS, E_L = -57.5 millivolt
  i_L = g_L * (V - E_L)
Component tonic_current
  values: E_syn_e = 0 millivolt, g_tonic_e = 0 nanoS
  i_tonic_e = g_tonic_e * (V - E_syn_e)
Component synaptic_input
  values: s = 1, kr = 1, tau_s = 5 millisecond, sigma_s = -5 millivolt, theta_s = -10 millivolt
  i_syn_e = sum_g_syn_e_s * (V - E_syn_e)
  s_infinity = 1 / (1 + exp((V - theta_s) / sigma_s))
  d(s)/dtime = ((1 - s) * s_infinity - (-kr * s)) / tau_s
  V_public = V
Component synaptic_coupling
  values: g_syn_e_1_2 = 0.1 nanoS, g_syn_e_1_3 = 0.1 nanoS, g_syn_e_1_4 = 0.1 nanoS, g_syn_e_1_5 = 0.1 nanoS
  sum_g_syn_e_s = g_syn_e_1_2 * s1 + g_syn_e_1_3 * s1 + g_syn_e_1_4 * s1 + g_syn_e_1_5 * s1